L-methionine biosynthesis via de novo pathway in Burkholderia mallei (strain NCTC 10247)

Class: Amino-acid biosynthesis

Sub-pathway: L-methionine from L-homocysteine (MetE route)
Step 1 of 1: 5-methyltetrahydropteroyltriglutamate--homocysteine methyltransferase, gene metE (BMA10247_0159), UniProt A3MHJ9, EC 2.1.1.14
  5-methyltetrahydropteroyltri-L-glutamate + L-homocysteine = tetrahydropteroyltri-L-glutamate + L-methionine [RHEA:21196]
  Cofactors: Zn(2+)
  Function: Catalyzes the transfer of a methyl group from 5-methyltetrahydrofolate to homocysteine resulting in methionine formation.
  Evidence for the pathway: by sequence model

Sub-pathway: O-succinyl-L-homoserine from L-homoserine
Step 1 of 1: Homoserine O-succinyltransferase, gene metXS (BMA10247_3441), UniProt A3MRS1, EC 2.3.1.46
  L-homoserine + succinyl-CoA = O-succinyl-L-homoserine + CoA [RHEA:22008]
  Location: Cytoplasm
  Evidence for the pathway: by sequence model
